A compound

Properties
- Formula: C11H16O10R2

Reactions
- UDP-glucose + 1,2-Diacyl-sn-glycerol <=> UDP + this compound (R02689, EC 2.4.1.315, 2.4.1.336)
- this compound + UDP-glucose <=> Diglucosyldiacylglycerol + UDP (R04377, EC 2.4.1.315)
- this compound <=> 1,2-Diacyl-3-beta-D-galactosyl-sn-glycerol (R11080, EC 5.1.3.34)

Pathways
- Glycerolipid metabolism (map00561)
- Metabolic pathways (map01100)

Classification
- Lipids > GL  Glycerolipids > GL05 Glycosyldiradylglycerols > GL0501 Glycosyldiacylglycerols

Name of this compound: 3-D-Glucosyl-1,2-diacylglycerol
KEGG compound C04046
Also called: 1,2-Diacyl-3-beta-D-glucosyl-sn-glycerol; Monoglucosyldiglyceride; Monoglucosyldiacylglycerol; Glcbeta1->3acyl2Gro; 1,2-Diacyl-3-O-(beta-D-glucopyranosyl)-sn-glycerol

Comment
- Generic compound in reaction hierarchy
- Same as: G13181

Cross-references
- PubChem: 6747
